Reaction: Avermectin B1b monosaccharide + dTDP-L-oleandrose <=> Avermectin B1b + dTDP
KEGG reaction R06497

## Equation
Avermectin B1b monosaccharide + dTDP-L-oleandrose <=> Avermectin B1b + dTDP

## Compounds
dTDP (C00363, C10H16N2O11P2)
dTDP-L-oleandrose (C11921, C17H28N2O14P2)
Avermectin B1b monosaccharide (C11965, C40H58O11)
Avermectin B1b (C11967, C47H70O14)

## Substrate-product pairs
dTDP / dTDP-L-oleandrose (RC00005)
Avermectin B1b monosaccharide / Avermectin B1b (RC00049)

## Pathways
Biosynthesis of 12-, 14- and 16-membered macrolides (map00522)
Metabolic pathways (map01100)
Biosynthesis of secondary metabolites (map01110)

## Modules
Avermectin biosynthesis, 2-methylbutanoyl-CoA/isobutyryl-CoA => 6,8a-Seco-6,8a-deoxy-5-oxoavermectin 1a/1b aglycone => avermectin A1a/B1a/A1b/B1b (M00777)

## Enzymes
(EC 2.4.1.-)

## Orthologs
dTDP-L-oleandrosyltransferase (aveBI, K14375)

## Comment
glycosyl transferase,AveB1
